Pathway figure: General steps involved in lignin biosynthesis pathway in plants
Paper: Improving Lodging Resistance: Using Wheat and Rice as Classical Examples. Liaqat Shah, et al. Int J Mol Sci. 2019 Sep;20(17):4211. PMC6747267, F3

Caption: General steps involved in lignin biosynthesis pathway in plants. (A): Phenylpropanoid pathway showing the synthesis process of monolignols from phenylalanine, (B): monolignol-specific pathway, (C): Sub units namely: (guaiacyl), S (syringyl), and H (hydroxyphenyl oxidized from above steps form three-dimensional polymer of lignin.
